Il9: innate immunity interactions
Curated in InnateDB. Organism: Mus musculus.

Bcl9 interacts with Il9 (physical association; Il9 dna). chromatin immunoprecipitation array, T-helper 9 cell, spleen, PMID 24550509
Complex of 3 interactors (physical association; Il9 dna). protein cross-linking with a bifunctional reagent, mast cell, PMID 7718508
Gata1 interacts with Il9 (transcriptional regulation; Il9 dna). chromatin immunoprecipitation assay, mast cell, bone marrow, PMID 16650898
Il9 interacts with Etv6 (physical association; Il9 dna). chromatin immunoprecipitation assays, macrophage, PMID 19299558
Il9 interacts with Il2rg (physical association; Il9 dna). protein cross-linking with a bifunctional reagent, mast cell, PMID 7718508
Il9 interacts with Il9r (physical association; Il9 dna). protein cross-linking with a bifunctional reagent, mast cell, PMID 7718508
Il9 physically interacts with Il9r (physical interaction; Il9 dna). protein cross-linking with a bifunctional reagent, T cell, lymphoid cell line, PMID 2145361
Il9 physically interacts with Nfkb1 (physical interaction; Il9 dna). electrophoretic mobility shift assay, mast cell, bone marrow, PMID 11254693; electrophoretic mobility supershift assay, mast cell, bone marrow, PMID 11254693
Il9 physically interacts with Nfkb2 (physical interaction; Il9 dna). electrophoretic mobility shift assay, mast cell, bone marrow, PMID 11254693
Irf4 interacts with Il9 (transcriptional regulation; Il9 dna). chromatin immunoprecipitation assay, T cell, spleen, PMID 20674401
Rel physically interacts with Il9 (physical interaction; Il9 dna). electrophoretic mobility supershift assay, mast cell, bone marrow, PMID 11254693
Rela physically interacts with Il9 (physical interaction; Il9 dna). electrophoretic mobility supershift assay, mast cell, bone marrow, PMID 11254693
Stat5b interacts with Il9 (physical association; Il9 dna). chromatin immunoprecipitation array, T-helper 9 cell, spleen, PMID 24550509
Stat6 interacts with Il9 (physical association; Il9 dna). chromatin immunoprecipitation array, T-helper 9 cell, spleen, PMID 24550509